Ro 32-0432
Mus musculus, Comparative Toxicogenomics Database, MeSH C085989

Interactions in context:
- Ro 32-0432 inhibits the reaction [tributyltin promotes the reaction [Glucose results in increased secretion of INS1 protein]] (PMID 28180948)
- Ro 32-0432 inhibits the reaction [Tetradecanoylphorbol Acetate results in increased phosphorylation of MAPK1 protein] (PMID 14511371)
- Ro 32-0432 inhibits the reaction [Tetradecanoylphorbol Acetate results in increased phosphorylation of MAPK3 protein] (PMID 14511371)

Effects on cell and tissue processes:
- Ro 32-0432 inhibits the reaction [Gentamicins results in increased cell death], in Organ of Corti, Cell Line (PMID 12566691)
- Ro 32-0432 inhibits the reaction [tributyltin results in increased positive regulation of insulin secretion involved in cellular response to glucose stimulus], in Islets of Langerhans (PMID 28180948)
